Pathway: hydrogen sulfide biosynthesis
Organism: Vibrio vulnificus (strain CMCP6)

Class: Sulfur metabolism

Sub-pathway: sulfite from sulfate
Step 1 of 3: Sulfate adenylyltransferase subunit 2, gene cysD (VV1_0726), UniProt Q8DE72, EC 2.7.7.4
  sulfate + ATP + H(+) = adenosine 5'-phosphosulfate + diphosphate [RHEA:18133]
  Function: With CysN forms the ATP sulfurylase (ATPS) that catalyzes the adenylation of sulfate producing adenosine 5'-phosphosulfate (APS) and diphosphate, the first enzymatic step in sulfur assimilation pathway. APS synthesis involves the formation of a high-energy phosphoric-sulfuric acid anhydride bond driven by GTP hydrolysis by CysN coupled to ATP hydrolysis by CysD.
  Evidence for the pathway: by sequence model
Step 1 of 3: Sulfate adenylyltransferase subunit 1, gene cysN (VV1_0725), UniProt Q8DE73, EC 2.7.7.4
  sulfate + ATP + H(+) = adenosine 5'-phosphosulfate + diphosphate [RHEA:18133]
  Function: With CysD forms the ATP sulfurylase (ATPS) that catalyzes the adenylation of sulfate producing adenosine 5'-phosphosulfate (APS) and diphosphate, the first enzymatic step in sulfur assimilation pathway. APS synthesis involves the formation of a high-energy phosphoric-sulfuric acid anhydride bond driven by GTP hydrolysis by CysN coupled to ATP hydrolysis by CysD.
  Evidence for the pathway: by sequence model
Step 2 of 3: Adenylyl-sulfate kinase, gene cysC (VV1_0723), UniProt Q8DE75, EC 2.7.1.25
  adenosine 5'-phosphosulfate + ATP = 3'-phosphoadenylyl sulfate + ADP + H(+) [RHEA:24152]
  Function: Catalyzes the synthesis of activated sulfate.
  Evidence for the pathway: by sequence model
Step 3 of 3: Phosphoadenosine 5'-phosphosulfate reductase, gene cysH (VV1_1404), UniProt Q8CWK6, EC 1.8.4.8
  [thioredoxin]-disulfide + sulfite + adenosine 3',5'-bisphosphate + 2 H(+) = [thioredoxin]-dithiol + 3'-phosphoadenylyl sulfate [RHEA:11724]
  Location: Cytoplasm
  Function: Catalyzes the formation of sulfite from phosphoadenosine 5'-phosphosulfate (PAPS) using thioredoxin as an electron donor.
  Evidence for the pathway: by sequence model

Sub-pathway: hydrogen sulfide from sulfite (NADPH route)
Step 1 of 1: Sulfite reductase [NADPH] hemoprotein beta-component, gene cysI (VV1_1403), UniProt Q8DCK1, EC 1.8.1.2
  hydrogen sulfide + 3 NADP(+) + 3 H2O = sulfite + 3 NADPH + 4 H(+) [RHEA:13801]
  Cofactors: siroheme, [4Fe-4S] cluster
  Function: Component of the sulfite reductase complex that catalyzes the 6-electron reduction of sulfite to sulfide. This is one of several activities required for the biosynthesis of L-cysteine from sulfate.
  Evidence for the pathway: by sequence model
Step 1 of 1: Sulfite reductase [NADPH] flavoprotein alpha-component, gene cysJ (VV1_1402), UniProt Q8DCK2, EC 1.8.1.2
  hydrogen sulfide + 3 NADP(+) + 3 H2O = sulfite + 3 NADPH + 4 H(+) [RHEA:13801]
  Cofactors: FAD, FMN
  Function: Component of the sulfite reductase complex that catalyzes the 6-electron reduction of sulfite to sulfide. This is one of several activities required for the biosynthesis of L-cysteine from sulfate. The flavoprotein component catalyzes the electron flow from NADPH -> FAD -> FMN to the hemoprotein component.
  Evidence for the pathway: by sequence model
